VDR, vitamin D (1,25- dihydroxyvitamin D3) receptor (Homo sapiens)
============================================================

Lipid-related gene in the LIPID MAPS Proteome Database (LMP001123). Gene ID 7421. UniProt P11473.

Synonyms: NR1I1; PPP1R163
Map Location: 12q13.11
Summary: This gene encodes the nuclear hormone receptor for vitamin D3. This receptor also functions as a receptor for the secondary bile acid lithocholic acid. The receptor belongs to the family of trans-acting transcriptional regulatory factors and shows sequence similarity to the steroid and thyroid hormone receptors. Downstream targets of this nuclear hormone receptor are principally involved in mineral metabolism though the receptor regulates a variety of other metabolic pathways, such as those involved in the immune response and cancer. Mutations in this gene are associated with type II vitamin D-resistant rickets. A single nucleotide polymorphism in the initiation codon results in an alternate translation start site three codons downstream. Alternative splicing results in multiple transcript variants encoding different proteins. [provided by RefSeq, Feb 2011]
Disease: Rickets vitamin D-dependent 2A (VDDR2A) [MIM
Function: Nuclear hormone receptor. Transcription factor that mediates the action of vitamin D3 by controlling the expression of hormone sensitive genes. Regulates transcription of hormone sensitive genes via its association with the WINAC complex, a chromatin-remodeling complex. Recruited to promoters via its interaction with the WINAC complex subunit BAZ1B/WSTF, which mediates the interaction with acetylated histones, an essential step for VDR-promoter association. Plays a central role in calcium homeostasis. {ECO
Similarity: Belongs to the nuclear hormone receptor family. NR1 subfamily.
Similarity: Contains 1 nuclear receptor DNA-binding domain.
Subcellular Location: Nucleus.
Subunit: Homodimer in the absence of bound vitamin D3. Heterodimer with RXRA after vitamin D3 binding. Interacts with SMAD3. Interacts with MED1, NCOA1, NCOA2, NCOA3 and NCOA6 coactivators, leading to a strong increase of transcription of target genes. Interacts (in a ligand-dependent manner) with BAZ1B/WSTF. Interacts with SNW1. Interacts with IRX4, the interaction doesn't affect its transactivation activity. {ECO
KEGG pathways: Endocrine and other factor-regulated calcium reabsorption; Mineral absorption; Tuberculosis
GO function: calcitriol binding (IDA); calcitriol receptor activity (IDA); DNA binding (IDA); lithocholic acid binding (IDA); lithocholic acid receptor activity (IDA); retinoid X receptor binding (IPI); sequence-specific DNA binding (IEA); steroid hormone receptor activity (IEA); zinc ion binding (IEA)
GO process: bile acid signaling pathway (IDA); calcium ion transport (IEA); cell morphogenesis (IMP); cellular calcium ion homeostasis (IEA); decidualization (IEP); gene expression (TAS); intestinal absorption (IEA); lactation (IEA); mammary gland branching involved in pregnancy (IEA); negative regulation of cell proliferation (IDA); negative regulation of keratinocyte proliferation (IMP); negative regulation of transcription, DNA-templated (IDA); negative regulation of transcription from RNA polymerase II promoter (IDA); organ morphogenesis (IEA); positive regulation of apoptotic process involved in mammary gland involution (IEA); positive regulation of gene expression (IMP); positive regulation of keratinocyte differentiation (IMP); positive regulation of transcription from RNA polymerase II promoter (IMP); positive regulation of vitamin D 24-hydroxylase activity (IDA); regulation of calcidiol 1-monooxygenase activity (ISS); signal transduction (TAS); skeletal system development (IEA); transcription initiation from RNA polymerase II promoter (TAS); vitamin D receptor signaling pathway (IDA)
GO component: nucleoplasm (TAS); nucleus (IDA)
Domains: Nuclear hormone receptor, ligand-binding; Nuclear hormone receptor, ligand-binding, core; Steroid hormone receptor; Vitamin D receptor; Zinc finger, NHR/GATA-type; Zinc finger, nuclear hormone receptor-type